Target: PLCH2
Organism: Homo sapiens
Identifier: O75038
Protein name: 1-phosphatidylinositol 4,5-bisphosphate phosphodiesterase eta-2

Regulation collected from pathway and interaction resources:
- EPAS1 (Endothelial PAS domain-containing protein 1) regulates transcription of PLCH2 [PAZAR; PMID 20061373]
- HNF4A (Hepatocyte nuclear factor 4-alpha) regulates transcription of PLCH2 [HOCOMOCO, PAZAR, DoRothEA confidence C; PMID 21646355]

Intercellular roles and location: intracellular, plasma membrane, receptor